Metabolic Profiling of Bladder Cancer Patients’ Serum Reveals Their Sensitivity to Neoadjuvant Chemotherapy
Metabolic Profiling of Bladder Cancer Patients’ Serum Reveals Their Sensitivity to Neoadjuvant Chemotherapy. Juntao Zhuang, et al. Metabolites. 2022 Jun;12(6):558. PMC9229374, F6

Summary of significant metabolic pathways about sensitivity to NAC in bladder cancer. It is mapped according to KEGG pathway (https://www.genome.jp/kegg/pathway.html (accessed on 11 April 2022)). Red represents elevated metabolites in the sensitive group, and blue represents reduced metabolites.

Possible Homo sapiens genes, matched automatically to the figure's text: APRT, MFAP1, IMPA1, BRAP, NT5C2
